Distribution of target proteins of the QX1 formula on the integrated “cardiac disease-related pathway.” The cardiac disease-related pathway contained calcium, MAPK, PI3K/AKT, and Toll-like receptor signaling pathways
Uncovering the Molecular Mechanism of the Qiang-Xin 1 Formula on Sepsis-Induced Cardiac Dysfunction Based on Systems Pharmacology. Shasha He, et al. Oxid Med Cell Longev. 2020;2020:3815185. PMC7474398, F6

Distribution of target proteins of the QX1 formula on the integrated “cardiac disease-related pathway.” The cardiac disease-related pathway contained calcium, MAPK, PI3K/AKT, and Toll-like receptor signaling pathways. Arrows represent activation activity, T-arrows show inhibition activity, and segments represent indirect activation effect.

Candidate Homo sapiens genes, from OCR of the figure and alias matching: GNAS, GNE, PLN, NOS2, CHRM2, NOS3, TNF, JUN, IL1B, TRAF2, EGF, EGFR, GRB2, MPI, SRF, IL6, MYC, BAD, BCL2, PTEN, PAM, RXRA, TLR2, MDM2, CHUK, LBP, CD14, TIRAP, TLR4, MYD88, TRAF6, ELL, TAB2, TAB1
